Organism: Saccharomyces cerevisiae S288C
EC: 2.1.2.10

Function:
The glycine cleavage system (glycine decarboxylase complex) catalyzes the degradation of glycine.

Reactions catalysed:
Glycine + Tetrahydrofolic acid => Ammonium + 5,10-Methylene-THF
Water + 5,10-Methenyltetrahydrofolic acid => N5-Formyl-THF
S-Aminomethyldihydrolipoylprotein; + Tetrahydrofolic acid <=> 5,10-Methylene-THF + Ammonia + dihydrolipoylprotein

Enzyme or complex: Aminomethyltransferase (Aminomethyltransferase, mitochondrial, GCV1, UniProt P48015)